Organism: Bacillus subtilis subsp. subtilis str. 168
Source: Abasy Atlas

Activated targets (1):
- sda (BSU25690), sporulation inhibitor sda: weak evidence

Repressed targets (21):
- mnmG (BSU41010), tRNA uridine 5-carboxymethylaminomethyl modification enzyme: weak evidence
- mnmE (BSU41020), tRNA modification GTPase and tRNA-U34 5-formylation enzyme: weak evidence
- rsmG (BSU41000), 7-methylguanosine methyltransferase (16S rRNA, nucleotide G527): weak evidence
- sunS (BSU21450), sublancin glycosyltransferase; phage SPbeta: weak evidence
- bdbB (BSU21440), disulfide bond formation protein B: weak evidence
- sunT (BSU21470), sublancin-168-processing and transport ATP-binding protein SunT: weak evidence
- ywlC (BSU36950), tRNA threonylcarbamoyladenosine biosynthesis protein YwlC: weak evidence
- sacT (BSU38070), SacPA operon antiterminator: weak evidence
- sunA (BSU21480), bacteriocin sublancin-168: weak evidence
- yxaL (BSU39940), hypothetical protein: weak evidence
- rlmH (BSU40230), 23S rRNA (pseudouridine1915-N3)-methyltransferase: weak evidence
- yxaJ (BSU39950), hypothetical protein: weak evidence
- vpr (BSU38090), minor extracellular protease vpr: weak evidence
- noc (BSU40990), nucleoid occlusion protein: weak evidence
- ywcI (BSU38080), hypothetical protein: weak evidence
- yybJ (BSU40620), ABC transporter ATP-binding protein: weak evidence
- yybK (BSU40610), hypothetical protein: weak evidence
- yybL (BSU40600), hypothetical protein: weak evidence
- yybM (BSU40590), hypothetical protein: weak evidence
- yybN (BSU40580), hypothetical protein: weak evidence
- bdbA (BSU21460), disulfide bond formation protein A: weak evidence

Regulon: dnaA regulon
Regulator gene: BSU00010, chromosomal replication initiator informational ATPase
